Pathway figure: Fatty acid metabolism in bacteria
Paper: Fatty Acid Biosynthesis Revisited: Structure Elucidation and Metabolic Engineering. Joris Beld, et al. Mol Biosyst. ;11(1):38-59. PMC4276719, F10
Candidate Homo sapiens genes, from OCR of the figure and alias matching: MCAT, AASS, FADD

Caption: Fatty acid metabolism in bacteria. In the fatty acid synthase (yellow circle): ACCase is the acetyl-CoA carboxylase; MCAT, malonyl-CoA acyltransferase; KSIII (FabH), ketoacyl synthase; KR (FabG), ketoreductase; DH (FabA/FabZ), dehydratase; ER (FabI/K/L/V), enoyl-ACP reductase; KSI (FabB), KSII (FabF), ketoacyl synthases and PlsB, acyltransferase. In green the thioesterase (TE) pathway present in plants, algae and some bacteria. In orange the acyl-ACP synthetase (AasS) found in some organisms. The dotted arrow in the bottom right corner represent diffusion of fatty acids into the cell, as well as active FadL-mediated transport. Fatty acid catabolism (blue circle): FadD, CoA-ligase; FadE, acyl-CoA dehydrogenase; FadB, dual-function enoyl-CoA hydratase and hydroxyacyl-CoA dehydrogenase; FadA, acetyl-CoA acetyltransferase. FadR and FabR are the master regulators of fatty acid degradation and fatty acid biosynthesis, whereas ppGpp is an alarmone.
